ACTC1: pathway-derived functional interactions
Reactome functional interaction network. Organism: Homo sapiens.

- ACTC1 is acted on by [catalysis, same complex, shared input] CTNNB1.
- ACTC1 is acted on by [catalysis, same complex] ARPC5.
- ACTC1 is acted on by [catalysis] ADAM17, ARPC4, MMP1, MMP13, MMP14, MMP15, MMP16, MMP19, MMP2, MMP20, MMP21, MMP23B, MMP24, MMP25, MMP27, MMP7, MMP8, MMP9, NFATC1, NFATC2, NFATC3, NFATC4, RAC1, RHOG, RHOJ, RHOQ.
- ACTC1 is acted on by [expression control] EP300.
- ACTC1 is functionally linked, without direction, to [same complex, shared input] AP2A1, AP2A2, CDH1, CDH10, CDH11, CDH12, CDH13, CDH15, CDH16, CDH17, CDH18, CDH19, CDH20, CDH22, CDH23, CDH24, CDH3, CDH4, CDH5, CDH6, CDH7, CDH8, CDH9, CDHR1, CDHR2, CELSR1, CELSR2, CELSR3, DCHS1, FAT1, FAT2, HIP1, HTT, MYH1, MYH10, MYH11, MYH13, MYH14, MYH2, MYH3, MYH4, MYH6, MYH7, MYH7B, MYH8, MYH9, PCDH1, PCDH10, PCDH11X, PCDH11Y, PCDH12, PCDH15, PCDH20, PCDH7, PCDH8, PCDH9, PCDHA1, PCDHA10, PCDHA11, PCDHA12, PCDHA13, PCDHA2, PCDHA3, PCDHA4, PCDHA5, PCDHA6, PCDHA7, PCDHA8, PCDHA9, PCDHAC1, PCDHAC2, PCDHB1, PCDHB10, PCDHB11, PCDHB12, PCDHB13, PCDHB14, PCDHB15, PCDHB16, PCDHB2, PCDHB3, PCDHB4, PCDHB5, PCDHB6, PCDHB7, PCDHB8, PCDHGA1, PCDHGA10, PCDHGA11, PCDHGA12, PCDHGA2, PCDHGA3, PCDHGA5, PCDHGA6, PCDHGA7, PCDHGA8, PCDHGB1, PCDHGB2, PCDHGB4, PCDHGB6, PCDHGB7, PCDHGC3, PCDHGC4, PCDHGC5.
- ACTC1 is functionally linked, without direction, to [same complex] ARPC1A, ARPC1B, ARPC5L, CTNNA1, CTNNA2, JUP.